# biotin carboxyl carrier protein (Biotin carboxyl carrier protein of acetyl-CoA carboxylase, accB, UniProt P0ABD8)

Organism: Escherichia coli K-12

## Function
Involved in acetyl-CoA carboxylase activity. This protein is a component of the acetyl coenzyme A carboxylase complex; first, biotin carboxylase catalyzes the carboxylation of the carrier protein and then the transcarboxylase transfers the carboxyl group to form malonyl-CoA.

## Reactions it takes part in
biotin-[acetyl-CoA carboxylase] synthetase + biotin carboxyl carrier protein => BirA-AccB complex